MNXR180714: acyl-CoA: diacylglycerol acyltransferase (18:1(11Z))

Reaction: 1,2-Diacyl-sn-glycerol (1-octadecanoyl,2-(9Z)-octadecenoyl, 18:0/18:1(9Z)) + (11Z)-octadecenoyl-CoA = CoA + Triacylglycerol (18:0/18:1(9Z)/18:1(11Z))
Not balanced or not checked.
Compounds:
- 1,2-Diacyl-sn-glycerol (1-octadecanoyl,2-(9Z)-octadecenoyl, 18:0/18:1(9Z)) (MNXM145575; biggM:12dgr1801819Z)
- (11Z)-octadecenoyl-CoA (MNXM728520; chebi:75121), C39H64N7O17P3S, charge -4, SMILES CCCCCC/C=C\CCCCCCCCCC(=O)SCCNC(=O)CCNC(=O)[C@H](O)C(C)(C)COP(=O)([O-])OP(=O)([O-])OC[C@H]1O[C@@H](N2C=NC3=C2N=CN=C3N)[C@H](O)[C@@H]1OP(=O)([O-])[O-]
- CoA (MNXM727276; chebi:57287), C21H32N7O16P3S, charge -4, SMILES CC(C)(COP(=O)([O-])OP(=O)([O-])OC[C@H]1O[C@@H](N2C=NC3=C2N=CN=C3N)[C@H](O)[C@@H]1OP(=O)([O-])[O-])[C@@H](O)C(=O)NCCC(=O)NCCS
- Triacylglycerol (18:0/18:1(9Z)/18:1(11Z)) (MNXM728763; seedM:cpd30577)

The same reaction in each source database:
- ModelSEED rxn34813 (acyl-CoA: diacylglycerol acyltransferase (18:1(11Z)); R_ACOADAGAT1801819Z18111Z): 1,2-Diacyl-sn-glycerol (1-octadecanoyl,2-(9Z)-octadecenoyl, 18:0/18:1(9Z)) + (11Z)-octadecenoyl-coa = CoA + Triacylglycerol (18:0/18:1(9Z)/18:1(11Z))
